Sulfide oxidation to sulfate

Organism: Homo sapiens
Source: Reactome R-HSA-1614517; GO: obsolete sulfide oxidation, using sulfide:quinone oxidoreductase (GO:0070221)

While the human body is very economical with sulfur amino acids (SAA), superfluous SAA are degraded via cysteine to toxic hydrogen sulfide which must be dealt with. The pathway to oxidize this gas is localized to mitochondria and is highly conserved, pointing back to a time when life was immersed in sulfide-rich waters.
The pathway for sulfide oxidation consists of five reactions, one of which, the sulfur transfer from thiosulfate to glutathione, is still to be characterized fully. A mutation in one enzyme has been identified that is associated with ethylmalonyl encephalopathy and where tissue sulfide is elevated (Stipanuk & Ueki 2011).
Evidence (PubMed): 20162368

Part of: Degradation of cysteine and homocysteine

Steps in order:

1. SQR oxidizes sulfide to bound persulfide
Inputs: 2 2xHC-SQRDL(1-450) (SQOR) [mitochondrial inner membrane] + 4 H+ [mitochondrial inner membrane] + 2 H2S [cytosol] + 2 CoQ [mitochondrial inner membrane]
Outputs: 2 QH2 [mitochondrial inner membrane] + 2 SQR-S-SH (SQOR) [mitochondrial inner membrane]
Catalyst: SQR:FAD [mitochondrial inner membrane], sulfide:quinone oxidoreductase activity (EC 1.8.5.4)
When SQR is in the oxidized state, it can bind hydrogen sulfide as persulfide to one of its own cysteine residue, the electrons being transferred to ubiquinone. After that the additional sulfur is dioxygenated by another enzyme (ETHE1). The activity of human SQR was deduced from the orthologue in Arenicola marina (Theissen et al. 2003, Hildebrandt & Grieshaber 2008).
Where:
  2xHC-SQRDL(1-450) (SQOR): with L-cystine (cross-link) at 201
  H2S = hydrosulfide
  CoQ = coenzyme Q10
  QH2 = ubiquinol
  SQR-S-SH (SQOR): with L-cysteine persulfide at 201
  SQR:FAD = complex of 2xHC-SQRDL(1-450) (SQOR), FAD
Evidence (PubMed): 18494801, 12832624
Follows, from another pathway: Homocysteine is degraded to oxobutanoate and H2S (in Degradation of cysteine and homocysteine); Cysteine is degraded to pyruvate and H2S (in Degradation of cysteine and homocysteine); Excess homocysteine yields homolanthionine and H2S (in Degradation of cysteine and homocysteine); Excess cysteine yields lanthionine and H2S (in Degradation of cysteine and homocysteine)
Leads to: step 3, step 2

2. Persulfide sulfur is dioxygenated
Inputs: 2 H2O [mitochondrial matrix] + 2 O2 [mitochondrial matrix] + 2 SQR-S-SH (SQOR) [mitochondrial inner membrane]
Outputs: 2 SQR(red.) (SQOR) [mitochondrial inner membrane] + 4 H+ [mitochondrial matrix] + 2 sulfite [mitochondrial matrix]
Catalyst: ETHE1:2Zn2+ [mitochondrial matrix], sulfur dioxygenase activity (EC 1.13.11.18)
The sulfur dioxygenase ETHE1 converts persulfides to sulfite. Loss of this activity leads to the rare ethylmalonyl encephalopathy where the body can no longer detoxify H2S (Tiranti et al, 2009).
Where:
  ETHE1:2Zn2+ = complex of ETHE1, 2 Zn2+
Evidence (PubMed): 19136963
Leads to: step 3, step 5

3. Persulfide sulfur is transferred onto sulfite
Inputs: 2 SQR-S-SH (SQOR) [mitochondrial inner membrane] + 2 sulfite [mitochondrial matrix]
Outputs: 2 SQR(red.) (SQOR) [mitochondrial inner membrane] + 2 S2O3(2-) [mitochondrial matrix]
Catalyst: TST [mitochondrial matrix], sulfurtransferase activity (EC 2.8.1)
The main reaction catalyzed by rhodanase is not the name-giving detoxification of cyanide to thiocyanate, but the transfer of a sulfur atom from SQR-S-SH onto sulfite yielding thiosulfate during sulfide oxidation. The activity of human rhodanase was inferred from the rat orthologue by Hildebrandt & Grieshaber, 2008.
Where:
  S2O3(2-) = trioxidosulfanidosulfate(1-)
Evidence (PubMed): 18494801
Leads to: step 4
Leads on, in another pathway, to: TST transfers sulfur from S2O3(2-) to HCN to form HSCN (in Degradation of cysteine and homocysteine)

4. Thiosulfate can transfer its sulfur atom to glutathione
Inputs: S2O3(2-) + 2 GSH + H+
Outputs: S-sulfanylglutathionate + sulfite + H+
Location: mitochondrial matrix
Catalyst: TSTD1 [cytosol], thiosulfate-thiol sulfurtransferase activity (EC 2.8.1.3)
Thiosulfate is able to transfer its sulfur atom to glutathione, a reaction investigated in yeast (Chauncey & Westley 1983). Recombinant human thiosulfate sulfurtransferase/rhodanese-like domain-containing protein 1 (TSTD1 aka KAT1) (and its yeast equivalent RDL1) catalyse a predicted thiosulfate-dependent conversion of glutathione (GSH) to glutathione disulfide (GSSG) (Melideo et al. 2014).
Where:
  GSH = glutathione
Evidence (PubMed): 6361026, 24981631
Follows, from another pathway: MPST transfers sulfur atom from 3MPYR to HSO3- to form S2O3(2-) and PYR (in Degradation of cysteine and homocysteine)
Leads to: step 3, step 5

5. Sulfite is oxidized to sulfate
Inputs: H2O + O2 + sulfite
Outputs: SO4(2-) + H2O2
Location: mitochondrial matrix
Catalyst: holo-SUOX, sulfite oxidase activity (EC 1.8.3.1)
Sulfite oxidase oxidizes sulfite to sulfate which is among the most important macronutrients in cells and the fourth most abundant anion in human plasma (300 micromolar). The enzyme has a molybdenum-molybdopterin cofactor (MoCo) bound (Wilson et al. 2006, Feng et al. 2007).
Where:
  SO4(2-) = sulfate
  holo-SUOX = complex of 2 MoCo (dioxyo), 2 SUOX
  MoCo (dioxyo) = molybdopterin cofactor
Evidence (PubMed): 16475804, 17459792
Leads to: step 6, step 4

6. (S)-malate(in) + sulfate(out) = (S)-malate(out) + sulfate(in)
Inputs: SO4(2-) [mitochondrial matrix] + MAL [cytosol]
Outputs: MAL [mitochondrial matrix] + SO4(2-) [cytosol]
Catalyst: SLC25A10 [mitochondrial inner membrane], dicarboxylic acid transmembrane transporter activity
Sulfate leaves the mitochondrion with the help of the dicarboxylate carrier, via antiport with malate (Crompton et al. 1974, Fiemont et al. 1999)
Where:
  MAL = (S)-malate(2-)
Evidence (PubMed): 10585886, 4441366
Follows, from another pathway: SLC25A10 mediates exchange of malate and phosphate (in Organic anion transport by SLC5/17/25 transporters); (S)-malate(in) + 2-oxoglutarate(out) => (S)-malate(out) + 2-oxoglutarate(in) (in Organic anion transport by SLC5/17/25 transporters)
Leads on, in another pathway, to: SLC25A10 mediates exchange of malate and phosphate (in Organic anion transport by SLC5/17/25 transporters); (S)-malate(in) + 2-oxoglutarate(out) => (S)-malate(out) + 2-oxoglutarate(in) (in Organic anion transport by SLC5/17/25 transporters)

Genes (6): ETHE1, SLC25A10, SQOR, SUOX, TST, TSTD1